UvrABC system protein C (uvrC, b1913, UniProt P0A8G0)

Organism: Escherichia coli K-12 MG1655
General function: SOS response
Specific function: The UvrABC repair system catalyzes the recognition and processing of DNA lesions. UvrC both incises the 5' and 3' sides of the lesion. The N-terminal half is responsible for the 3' incision and the C-terminal half is responsible for the 5' incision.

Gene Ontology:
Function: cytoplasm; DNA binding; excinuclease ABC activity; excinuclease repair complex; nucleotide-excision repair; SOS response